C1c-C4a:C3b-*:C8y+O1a-C8y+O4a
KEGG reaction class RC00597 (atom-type changes at the reaction centre, the different atoms and the matched atoms)

## Substrate-product pairs
  Benzaldehyde / Mandelonitrile
  4-Hydroxybenzaldehyde / (S)-4-Hydroxymandelonitrile

## Reactions
  Mandelonitrile <=> Hydrogen cyanide + Benzaldehyde (R01767)
  (S)-4-Hydroxymandelonitrile <=> Hydrogen cyanide + 4-Hydroxybenzaldehyde (R02676)

## Orthologs
  (R)-mandelonitrile lyase [EC:4.1.2.10] (K08248)
  hydroxymandelonitrile lyase [EC:4.1.2.11] (K08249)
  (R)-mandelonitrile lyase [EC:4.1.2.10] (K20802)
